Organism: Paracoccus denitrificans (strain Pd 1222)

Member: Aldehyde dehydrogenase, gene adh (Pden_2366), UniProt A1B4L2, EC 1.2.1.3
  acetaldehyde + NAD(+) + H2O = acetate + NADH + 2 H(+) [RHEA:25294] PMID:23603744
  Function: Catalyzes the NAD(+)-dependent oxidation of acetaldehyde to acetate.
  Evidence for the pathway: experimental (PMID:23603744)
Member: Hypotaurine/taurine--pyruvate aminotransferase, gene hpa/tpa (Pden_4273), UniProt A1B9Z3, EC 2.6.1.77
  hypotaurine + pyruvate = 2-sulfinoacetaldehyde + L-alanine [RHEA:58056] PMID:23603744
  taurine + pyruvate = sulfoacetaldehyde + L-alanine [RHEA:10420] PMID:23603744
  Cofactors: pyridoxal 5'-phosphate
  Evidence for the pathway: experimental (PMID:23603744)

Pathway: Organosulfur degradation in Paracoccus denitrificans (strain Pd 1222).
